One subsystem of Bordbar2011_TissueSpecific-Hepatocyte_MetabolicNetwork (BioModels MODEL1111070001), a genome-scale metabolic model of Homo sapiens: 70 reactions and 12 genes.

reaction | equation | compartment | EC | gene rule | PMID
carnitine O-aceyltransferase, peroxisomal | L-Carnitine + Propanoyl-CoA (C3:0CoA) <=> CoA + propionyl-carnitine | peroxisome | - | NM_004003.2 | -
carnitine dodecanoyltransferase (C12:0Crn) | L-Carnitine + Dodecanoyl-CoA (n-C12:0CoA) <=> CoA + dodecanoylcarnitine (C12:0Crn) | cytoplasm | - | NM_152245.1 or NM_152247.1 or NM_001876.2 or NM_004377.2 or NM_152359.1 or NM_152246.1 or NM_001031847.1 | -
dodecanoyl carnitine transport (C12:0Crn) | dodecanoylcarnitine (C12:0Crn) [cytoplasm] + L-Carnitine [mitochondrion] <=> L-Carnitine [cytoplasm] + dodecanoylcarnitine (C12:0Crn) [mitochondrion] | several | - | NM_001039355.1 or NM_000387.3 | -
carnitine docosahexaenoyltransferase (C22:6Crn, n3) | L-Carnitine + docosahexaenoyl-CoA (C22:6CoA, n-3) <=> CoA + docosahexaenoyl carnitine (C22:6Crn, n-3) | cytoplasm | - | NM_004377.2 or NM_152359.1 or NM_152246.1 or NM_001031847.1 or NM_152245.1 or NM_152247.1 or NM_001876.2 | -
docosahexaenoyl carnitine transport (C22:6Crn, n3) | docosahexaenoyl carnitine (C22:6Crn, n-3) [cytoplasm] + L-Carnitine [mitochondrion] <=> L-Carnitine [cytoplasm] + docosahexaenoyl carnitine (C22:6Crn, n-3) [mitochondrion] | several | - | NM_001039355.1 or NM_000387.3 | -
carnitine docosapentaenoyltransferase (C22:5Crn, n3) | L-Carnitine + docosapentaenoyl-CoA (C22:5CoA, n-3) <=> CoA + docosapentaenoyl carnitine (C22:5Crn, n-3) | cytoplasm | - | NM_152245.1 or NM_152247.1 or NM_001876.2 or NM_004377.2 or NM_152359.1 or NM_152246.1 or NM_001031847.1 | -
docosapentaenoyl carnitine transport (C22:5Crn, n3) | docosapentaenoyl carnitine (C22:5Crn, n-3) [cytoplasm] + L-Carnitine [mitochondrion] <=> L-Carnitine [cytoplasm] + docosapentaenoyl carnitine (C22:5Crn, n-3) [mitochondrion] | several | - | NM_001039355.1 or NM_000387.3 | -
carnitine docosapentaenoyltransferase (C22:5Crn, n6) | L-Carnitine + docosapentaenoyl-CoA (C22:5CoA, n-6) <=> CoA + docosapentaenoyl carnitine (C22:5Crn, n-6) | cytoplasm | - | NM_004377.2 or NM_152359.1 or NM_152246.1 or NM_001031847.1 or NM_152245.1 or NM_152247.1 or NM_001876.2 | -
docosapentaenoyl carnitine transport (C22:5Crn, n6) | docosapentaenoyl carnitine (C22:5Crn, n-6) [cytoplasm] + L-Carnitine [mitochondrion] <=> L-Carnitine [cytoplasm] + docosapentaenoyl carnitine (C22:5Crn, n-6) [mitochondrion] | several | - | NM_000387.3 or NM_001039355.1 | -
carnitine eicosenoyltransferase (C20:1Crn, n9) | L-Carnitine + eicosenoyl-CoA (C20:1CoA, n-9) <=> CoA + eicosenoyl carnitine (C20:1Crn, n9) | cytoplasm | - | NM_152245.1 or NM_152247.1 or NM_152246.1 or NM_001031847.1 or NM_001876.2 or NM_004377.2 or NM_152359.1 | -
eicosenoyl carnitine transport (C20:1Crn, n9) | eicosenoyl carnitine (C20:1Crn, n9) [cytoplasm] + L-Carnitine [mitochondrion] <=> L-Carnitine [cytoplasm] + eicosenoyl carnitine (C20:1Crn, n9) [mitochondrion] | several | - | NM_001039355.1 or NM_000387.3 | -
carnitine eicosatetraenoyltransferase (C20:5Crn, n3) | L-Carnitine + eicosapentaenoyl-CoA (C20:5CoA, n-3) <=> CoA + eicosapentaenoyl carnitine (C20:5Crn, n-3) | cytoplasm | - | NM_152246.1 or NM_152359.1 or NM_001876.2 or NM_152245.1 or NM_152247.1 or NM_001031847.1 or NM_004377.2 | -
eicosatetraenoyl carnitine transport (C20:5Crn, n3) | eicosapentaenoyl carnitine (C20:5Crn, n-3) [cytoplasm] + L-Carnitine [mitochondrion] <=> L-Carnitine [cytoplasm] + eicosapentaenoyl carnitine (C20:5Crn, n-3) [mitochondrion] | several | - | NM_001039355.1 or NM_000387.3 | -
carnitine eicosatetraenoyltransferase (C20:4Crn, n6) | L-Carnitine + eicosatetraenoyl-CoA (C20:4CoA, n-6) <=> CoA + eicosatetraenoyl carnitine (C20:4Crn, n-6) | cytoplasm | - | NM_152245.1 or NM_152247.1 or NM_001876.2 or NM_004377.2 or NM_152359.1 or NM_152246.1 or NM_001031847.1 | -
eicosatetraenoyl carnitine transport (C20:4Crn, n6) | eicosatetraenoyl carnitine (C20:4Crn, n-6) [cytoplasm] + L-Carnitine [mitochondrion] <=> L-Carnitine [cytoplasm] + eicosatetraenoyl carnitine (C20:4Crn, n-6) [mitochondrion] | several | - | NM_001039355.1 or NM_000387.3 | -
carnitine eicosatrienoyltransferase (C20:3Crn, n6) | L-Carnitine + eicosatrienoyl-CoA (C20:3CoA, n-6) <=> CoA + eicosatrienoyl carnitine (C20:3Crn, n-6) | cytoplasm | - | NM_152245.1 or NM_152247.1 or NM_001876.2 or NM_004377.2 or NM_152359.1 or NM_152246.1 or NM_001031847.1 | -
eicosatrienoyl carnitine transport (C20:3Crn, n6) | eicosatrienoyl carnitine (C20:3Crn, n-6) [cytoplasm] + L-Carnitine [mitochondrion] <=> L-Carnitine [cytoplasm] + eicosatrienoyl carnitine (C20:3Crn, n-6) [mitochondrion] | several | - | NM_001039355.1 or NM_000387.3 | -
carnitine eicosatrienoyltransferase (C20:3Crn, n9) | L-Carnitine + eicosatrienoyl-CoA (C20:3CoA, n-9) <=> CoA + eicosatrienoyl carnitine (C20:3Crn, n9) | cytoplasm | - | NM_004377.2 or NM_001031847.1 or NM_152246.1 or NM_001876.2 or NM_152245.1 or NM_152247.1 or NM_152359.1 | -
eicosatrienoyl carnitine transport (C20:3Crn, n9) | eicosatrienoyl carnitine (C20:3Crn, n9) [cytoplasm] + L-Carnitine [mitochondrion] <=> L-Carnitine [cytoplasm] + eicosatrienoyl carnitine (C20:3Crn, n9) [mitochondrion] | several | - | NM_001039355.1 or NM_000387.3 | -
carnitine eicosanoyltransferase (C20:0Crn) | L-Carnitine + Eicosanoyl-CoA (n-C20:0CoA) <=> CoA + eicosanoylcarnitine, C20:0crn | cytoplasm | - | NM_152247.1 or NM_001876.2 or NM_152245.1 or NM_152359.1 or NM_004377.2 or NM_152246.1 or NM_001031847.1 | -
eicosanoyl carnitine transport (C20:0Crn) | eicosanoylcarnitine, C20:0crn [cytoplasm] + L-Carnitine [mitochondrion] <=> L-Carnitine [cytoplasm] + eicosanoylcarnitine, C20:0crn [mitochondrion] | several | - | NM_001039355.1 or NM_000387.3 | -
carnitine hexadecenoyltransferase (C16:1Crn, n7) | L-Carnitine + hexadecenoyl-CoA (C16:1CoA, n-7) <=> CoA + hexadecenoyl carnitine (C16:1Crn, n-7) | cytoplasm | - | NM_004377.2 or NM_001031847.1 or NM_152246.1 or NM_001876.2 or NM_152245.1 or NM_152247.1 or NM_152359.1 | -
hexadecenoyl carnitine transprot (C16:1Crn, n7) | hexadecenoyl carnitine (C16:1Crn, n-7) [cytoplasm] + L-Carnitine [mitochondrion] <=> L-Carnitine [cytoplasm] + hexadecenoyl carnitine (C16:1Crn, n-7) [mitochondrion] | several | - | NM_001039355.1 or NM_000387.3 | -
carnitine pentadecanoyltransferase (C17:0Crn) | L-Carnitine + heptadecanoyl CoA (C17:0CoA) <=> CoA + heptadecanoyl carnitine (C17:0Crn) | cytoplasm | - | NM_152245.1 or NM_152247.1 or NM_001876.2 or NM_004377.2 or NM_152359.1 or NM_152246.1 or NM_001031847.1 | -
pentadecanoyl carnitine transferase (C17:0CoA), mitochondrial | heptadecanoyl carnitine (C17:0Crn) [cytoplasm] + L-Carnitine [mitochondrion] <=> L-Carnitine [cytoplasm] + heptadecanoyl carnitine (C17:0Crn) [mitochondrion] | several | - | NM_001039355.1 or NM_000387.3 | -
carnitine octadecenoyltransferase (C18:1Crn, n9) | L-Carnitine + octadecenoyl-CoA (C18:1CoA, n-9) <=> CoA + octadecenoyl carnitine (C18:1Crn, n9) | cytoplasm | - | NM_152246.1 or NM_001876.2 or NM_152245.1 or NM_152247.1 or NM_004377.2 or NM_152359.1 or NM_001031847.1 | -
octadecenoyl carnitine transport (C18:1Crn, n9) | octadecenoyl carnitine (C18:1Crn, n9) [cytoplasm] + L-Carnitine [mitochondrion] <=> L-Carnitine [cytoplasm] + octadecenoyl carnitine (C18:1Crn, n9) [mitochondrion] | several | - | NM_001039355.1 or NM_000387.3 | -
carnitine octadecadienoyltransferase (C18:2Crn, n6) | L-Carnitine + octadecadienoyl-CoA (C18:2CoA, n-6) <=> CoA + octadecadienoyl carnitine (C18:2Crn, n-6) | cytoplasm | - | NM_004377.2 or NM_152359.1 or NM_152246.1 or NM_001031847.1 or NM_152245.1 or NM_152247.1 or NM_001876.2 | -
octadecadienoyl carnitine transferase (C18:2Crn, n6) | octadecadienoyl carnitine (C18:2Crn, n-6) [cytoplasm] + L-Carnitine [mitochondrion] <=> L-Carnitine [cytoplasm] + octadecadienoyl carnitine (C18:2Crn, n-6) [mitochondrion] | several | - | NM_001039355.1 or NM_000387.3 | -
carnitine octadecatrienoyltransferase (C18:3Crn, n3) | L-Carnitine + octadecatrienoyl-CoA (C18:3CoA, n-3) <=> CoA + octadecatrienoyl carnitine (C18:3Crn, n3) | cytoplasm | - | NM_152247.1 or NM_001876.2 or NM_152245.1 or NM_152359.1 or NM_004377.2 or NM_152246.1 or NM_001031847.1 | -
octadecatrienoyl carnitine transferase (C18:3Crn, n3) | octadecatrienoyl carnitine (C18:3Crn, n3) [cytoplasm] + L-Carnitine [mitochondrion] <=> L-Carnitine [cytoplasm] + octadecatrienoyl carnitine (C18:3Crn, n3) [mitochondrion] | several | - | NM_001039355.1 or NM_000387.3 | -
carnitine octadecatrienoyltransferase (C18:3Crn, n6) | L-Carnitine + octadecatrienoyl-CoA (C18:3CoA, n-6) <=> CoA + octadecatrienoyl carnitine (C18:3Crn, n6) | cytoplasm | - | NM_004377.2 or NM_152359.1 or NM_152246.1 or NM_001031847.1 or NM_152245.1 or NM_152247.1 or NM_001876.2 | -
octadecatrienoyl carnitine transferase (C18:3Crn, n6) | octadecatrienoyl carnitine (C18:3Crn, n6) [cytoplasm] + L-Carnitine [mitochondrion] <=> L-Carnitine [cytoplasm] + octadecatrienoyl carnitine (C18:3Crn, n6) [mitochondrion] | several | - | NM_001039355.1 or NM_000387.3 | -
carnitine ocosatetraenoyltransferase (C22:4Crn, n6) | L-Carnitine + ocosatetraenoyl-CoA (C22:4CoA, n-6) <=> CoA + ocosatetraenoyl carnitine (C22:4Crn, n-6) | cytoplasm | - | NM_004377.2 or NM_152359.1 or NM_152246.1 or NM_001031847.1 or NM_152245.1 or NM_152247.1 or NM_001876.2 | -
ocosatetraenoyl carnitine transport (C22:4Crn, n6) | ocosatetraenoyl carnitine (C22:4Crn, n-6) [cytoplasm] + L-Carnitine [mitochondrion] <=> L-Carnitine [cytoplasm] + ocosatetraenoyl carnitine (C22:4Crn, n-6) [mitochondrion] | several | - | NM_001039355.1 or NM_000387.3 | -
carnitine octadecanoyltransferase (C18:0Crn) | L-Carnitine + Stearyl-CoA (n-C18:0CoA) <=> CoA + Stearoylcarnitine (C18:0Crn) | cytoplasm | - | NM_152245.1 or NM_152359.1 or NM_001031847.1 or NM_004377.2 or NM_001876.2 or NM_152246.1 or NM_152247.1 | -
octadecanoyl carnitine transport (C18:0Crn) | Stearoylcarnitine (C18:0Crn) [cytoplasm] + L-Carnitine [mitochondrion] <=> L-Carnitine [cytoplasm] + Stearoylcarnitine (C18:0Crn) [mitochondrion] | several | - | NM_001039355.1 or NM_000387.3 | -
carnitine pentadecanoyltransferase (C15:0Crn) | L-Carnitine + pentadecanoyl-CoA (C15:0CoA) <=> CoA + pentadecanoylcarnitine (C15:0Crn) | cytoplasm | - | NM_152245.1 or NM_152246.1 or NM_001031847.1 or NM_004377.2 or NM_152247.1 or NM_001876.2 or NM_152359.1 | -
pentadecanoyl carnitine transport (C15:0Crn) | pentadecanoylcarnitine (C15:0Crn) [cytoplasm] + L-Carnitine [mitochondrion] <=> L-Carnitine [cytoplasm] + pentadecanoylcarnitine (C15:0Crn) [mitochondrion] | several | - | NM_001039355.1 or NM_000387.3 | -
carnitine propionyltransferase | L-Carnitine + Propanoyl-CoA (C3:0CoA) <=> CoA + propionyl-carnitine | cytoplasm | - | - | -
carnitine propionyltransferase | propionyl-carnitine [cytoplasm] + L-Carnitine [mitochondrion] <=> L-Carnitine [cytoplasm] + propionyl-carnitine [mitochondrion] | several | - | - | -
carnitine O-palmitoyltransferase (C16:0Crn) | L-Carnitine + Palmitoyl-CoA (n-C16:0CoA) <=> CoA + L-Palmitoylcarnitine (C16:0Crn) | cytoplasm | - | NM_004377.2 or NM_001031847.1 or NM_152246.1 or NM_001876.2 or NM_152245.1 or NM_152247.1 or NM_152359.1 | -
Palmitoylcarnitine shuttle (C16:0Crn), mitochondrial | L-Palmitoylcarnitine (C16:0Crn) [cytoplasm] + L-Carnitine [mitochondrion] <=> L-Carnitine [cytoplasm] + L-Palmitoylcarnitine (C16:0Crn) [mitochondrion] | several | - | NM_001039355.1 or NM_000387.3 | -
carnitine tetradecenoyltransferase (C14:1Crn, n7) | L-Carnitine + tetradecenoyl-CoA (C14:1CoA, n-7) <=> CoA + tetradecenoyl carnitine (C14:1Crn, n-7) | cytoplasm | - | NM_152245.1 or NM_001031847.1 or NM_004377.2 or NM_152247.1 or NM_001876.2 or NM_152246.1 or NM_152359.1 | -
tetradecenoyl carnitine transport (C14:1Crn, n7) | tetradecenoyl carnitine (C14:1Crn, n-7) [cytoplasm] + L-Carnitine [mitochondrion] <=> L-Carnitine [cytoplasm] + tetradecenoyl carnitine (C14:1Crn, n-7) [mitochondrion] | several | - | NM_001039355.1 or NM_000387.3 | -
carnitine tetradecanoyltransferase (C14:0Crn) | L-Carnitine + Tetradecanoyl-CoA (n-C14:0CoA) <=> CoA + tetradecanoylcarnitine (C14:0Crn) | cytoplasm | - | NM_152246.1 or NM_001031847.1 or NM_152247.1 or NM_001876.2 or NM_152245.1 or NM_004377.2 or NM_152359.1 | -
tetradecanoyl carnitine transport (C14:0Crn) | tetradecanoylcarnitine (C14:0Crn) [cytoplasm] + L-Carnitine [mitochondrion] <=> L-Carnitine [cytoplasm] + tetradecanoylcarnitine (C14:0Crn) [mitochondrion] | several | - | NM_001039355.1 or NM_000387.3 | -
carnitine tetradecanoyltransferase (C14:0Crn, mitochondria | CoA + tetradecanoylcarnitine (C14:0Crn) <=> L-Carnitine + Tetradecanoyl-CoA (n-C14:0CoA) | mitochondrion | - | NM_000098.1 | -
carnitine dodecanoyltransferase (C12:0Crn), mitochondria | CoA + dodecanoylcarnitine (C12:0Crn) <=> L-Carnitine + Dodecanoyl-CoA (n-C12:0CoA) | mitochondrion | - | NM_000098.1 | -
carnitine docosahexaenoyltransferase (C22:6Crn, n3), mitochondrial | L-Carnitine + docosahexaenoyl-CoA (C22:6CoA, n-3) <=> CoA + docosahexaenoyl carnitine (C22:6Crn, n-3) | mitochondrion | - | NM_000098.1 | -
carnitine docosapentaenoyltransferase (C22:5Crn, n3), mitochondrial | L-Carnitine + docosapentaenoyl-CoA (C22:5CoA, n-3) <=> CoA + docosapentaenoyl carnitine (C22:5Crn, n-3) | mitochondrion | - | NM_000098.1 | -
carnitine docosapentaenoyltransferase (C22:5Crn, n6), mitochondrial | L-Carnitine + docosapentaenoyl-CoA (C22:5CoA, n-6) <=> CoA + docosapentaenoyl carnitine (C22:5Crn, n-6) | mitochondrion | - | NM_000098.1 | -
carnitine eicosenoyltransferase (C20:1Crn, n9), mitochondrial | L-Carnitine + eicosenoyl-CoA (C20:1CoA, n-9) <=> CoA + eicosenoyl carnitine (C20:1Crn, n9) | mitochondrion | - | NM_000098.1 | -
carnitine eicosatetraenoyltransferase (C20:5Crn, n3), mitochondrial | L-Carnitine + eicosapentaenoyl-CoA (C20:5CoA, n-3) <=> CoA + eicosapentaenoyl carnitine (C20:5Crn, n-3) | mitochondrion | - | NM_000098.1 | -
carnitine eicosatetraenoyltransferase (C20:4Crn, n6), mitochondrial | L-Carnitine + eicosatetraenoyl-CoA (C20:4CoA, n-6) <=> CoA + eicosatetraenoyl carnitine (C20:4Crn, n-6) | mitochondrion | - | NM_000098.1 | -
carnitine eicosatrienoyltransferase (C20:3Crn, n6), mitochondrial | L-Carnitine + eicosatrienoyl-CoA (C20:3CoA, n-6) <=> CoA + eicosatrienoyl carnitine (C20:3Crn, n-6) | mitochondrion | - | NM_000098.1 | -
carnitine eicosatrienoyltransferase (C20:3Crn, n9), mitochondrial | L-Carnitine + eicosatrienoyl-CoA (C20:3CoA, n-9) <=> CoA + eicosatrienoyl carnitine (C20:3Crn, n9) | mitochondrion | - | NM_000098.1 | -
carnitine eicosanoyltransferase (C20:0Crn), mitochondria | CoA + eicosanoylcarnitine, C20:0crn <=> L-Carnitine + Eicosanoyl-CoA (n-C20:0CoA) | mitochondrion | - | NM_000098.1 | -
carnitine hexadecenoyltransferase (C16:1Crn, n7), mitochondrial | L-Carnitine + hexadecenoyl-CoA (C16:1CoA, n-7) <=> CoA + hexadecenoyl carnitine (C16:1Crn, n-7) | mitochondrion | - | NM_000098.1 | -
carnitine pentadecanoyltransferase (C17:0CoA), mitochondrial | L-Carnitine + heptadecanoyl CoA (C17:0CoA) <=> CoA + heptadecanoyl carnitine (C17:0Crn) | mitochondrion | - | NM_000098.1 | -
carnitine octadecenoyltransferase (C18:1Crn, n9), mitochondrial | L-Carnitine + octadecenoyl-CoA (C18:1CoA, n-9) <=> CoA + octadecenoyl carnitine (C18:1Crn, n9) | mitochondrion | - | NM_000098.1 | -
carnitine octadecadienoyltransferase (C18:2Crn, n6), mitochondrial | L-Carnitine + octadecadienoyl-CoA (C18:2CoA, n-6) <=> CoA + octadecadienoyl carnitine (C18:2Crn, n-6) | mitochondrion | - | NM_000098.1 | -
carnitine octadecatrienoyltransferase (C18:3Crn, n3), mitochondrial | L-Carnitine + octadecatrienoyl-CoA (C18:3CoA, n-3) <=> CoA + octadecatrienoyl carnitine (C18:3Crn, n3) | mitochondrion | - | NM_000098.1 | -
carnitine octadecatrienoyltransferase (C18:3Crn, n6), mitochondrial | L-Carnitine + octadecatrienoyl-CoA (C18:3CoA, n-6) <=> CoA + octadecatrienoyl carnitine (C18:3Crn, n6) | mitochondrion | - | NM_000098.1 | -
carnitine ocosatetraenoyltransferase (C22:4Crn, n6), mitochondrial | L-Carnitine + ocosatetraenoyl-CoA (C22:4CoA, n-6) <=> CoA + ocosatetraenoyl carnitine (C22:4Crn, n-6) | mitochondrion | - | NM_000098.1 | -
carnitine octadecanoyltransferase (C18:0Crn), mitochondria | CoA + Stearoylcarnitine (C18:0Crn) <=> L-Carnitine + Stearyl-CoA (n-C18:0CoA) | mitochondrion | - | NM_000098.1 | -
carnitine pentadecanoyltransferase (C15:0Crn), mitochondria | CoA + pentadecanoylcarnitine (C15:0Crn) <=> L-Carnitine + pentadecanoyl-CoA (C15:0CoA) | mitochondrion | - | NM_000098.1 | -
carnitine palmitoyltransferase (C16:0Crn), mitochondrial | CoA + L-Palmitoylcarnitine (C16:0Crn) <=> L-Carnitine + Palmitoyl-CoA (n-C16:0CoA) | mitochondrion | - | NM_000098.1 | -
carnitine tetradecenoyltransferase (C14:1Crn, n7), mitochondrial | L-Carnitine + tetradecenoyl-CoA (C14:1CoA, n-7) <=> CoA + tetradecenoyl carnitine (C14:1Crn, n-7) | mitochondrion | - | NM_000098.1 | -
carnitine O-aceyltransferase, mitochondrial | CoA + propionyl-carnitine <=> L-Carnitine + Propanoyl-CoA (C3:0CoA) | mitochondrion | - | NM_000755.2 | -

Subsystem: Carnitine Shuttle